Regulated entity: RARA
Type: protein
Organism: Homo sapiens
Identifier: P10276
Protein name: Retinoic acid receptor alpha

Curated causal relations that act on it:
ASXL1 (Polycomb group protein ASXL1) up-regulates the activity of RARA by binding.
  Evidence (PMID 16606617; Homo sapiens, HeLa cell): Therefore, ASXL1, a vertebrate PcG/TrxG protein, may mediate RA-regulated cell growth by modulating RAR activity.Finally, the ASXL1-induced accumulation of acetylated H3 may enhance the RAR-mediated transcriptional activity. In this study, we demonstrate that mammalian ASXL1 interacts with the AF-2 AD core of RAR (and RXR) through a novel, promiscuous NR box (LVMQLL) and enhances transcriptional activity of the receptors in certain cells.

KMT2E (Histone reader KMT2E) up-regulates the activity of RARA by binding.
  Evidence (PMID 21205756; Homo sapiens): MLL5 binds to retinoic acid receptor α (RARα) and induces transcriptional activation of RARα target genes by methylation of lysine residues of histone H3.

NCOA2 (Nuclear receptor coactivator 2) up-regulates RARA by binding.
  Evidence (PMID 12503607; Homo sapiens): Transcriptional coactivator for steroid receptors and nuclear receptors.nteracts with casp8ap2 and ttll5/stamp. Interacts with esr1, rara and rxra.

RXRA (Retinoic acid receptor RXR-alpha) up-regulates RARA by binding.
  Evidence (PMID 1310351; Homo sapiens): Here we report that the transcriptional activity of rar and rxr can be reciprocally modulated by direct interactions between the two proteins

RXRB (Retinoic acid receptor RXR-beta) up-regulates RARA by binding.
  Evidence (PMID 1310351; Homo sapiens): Here we report that the transcriptional activity of rar and rxr can be reciprocally modulated by direct interactions between the two proteins

THR (protein family: THRA, THRB) up-regulates the activity of RARA by binding.
  Evidence (PMID 15650024; Homo sapiens; inferred from family member): We report that the retinoic acid receptors (rars), a distinct class of nuclear receptors, are also efficient heterodimer partners for trs.

THR (protein family: THRA, THRB) up-regulates RARA by binding.
  Evidence (PMID 15650024; Homo sapiens; inferred from family member): We report that the retinoic acid receptors (rars), a distinct class of nuclear receptors, are also efficient heterodimer partners for trs.

THRA (Thyroid hormone receptor alpha) up-regulates RARA by binding.
  Evidence (PMID 15650024; Homo sapiens): We report that the retinoic acid receptors (rars), a distinct class of nuclear receptors, are also efficient heterodimer partners for trs.

9-cis-retinoic acid (chemical) up-regulates the activity of RARA by chemical activation.
  Evidence (PMID 18321241; Homo sapiens): Alitretinoin (9-cis-retinoic acid) is a unique panagonist retinoid, capable of binding to all six known retinoid receptors (RAR-alpha, -beta, -gamma, and RXR-alpha, -beta, -gamma).

all-trans-retinoic acid (small molecule) up-regulates the activity of RARA by chemical activation.
  Evidence (PMID 17132853; Homo sapiens): The physiological effects of retinoic acids (RAs) are mediated by members of two families of nuclear receptors, the retinoic acid receptors (RARs) and the retinoid X receptors (RXRs), which are encoded by three distinct human genes, RXRalpha, RXRbeta, and RXRgamma.
  Evidence (PMID 19058965; Chlorocebus aethiops, COS-7 cell): Tazarotene and its analogue 8 are RAR-β,γ selective acetylenic retinoids, whereas analogue 9 is very active on the three subtypes.

CDK7 (Cyclin-dependent kinase 7) up-regulates RARA by phosphorylation at Ser77 (EIVPSPPsPPPLPRI).
  Evidence (PMID 9230306; Homo sapiens, HeLa cell): However, only the coexpression of cdk7 stimulated ser-77 phosphorylation in vivo and enhanced transactivation by rar alpha, but not by a s77a rar mutant.

ASXL1 (Polycomb group protein ASXL1) increases the expression of RARA by transcriptional regulation (indirect).
  Evidence (PMID 16606617; Homo sapiens): We also show that ASXL1 associates specifically with SRC-1 and cooperates synergistically in the transcriptional activation. Further data indicated that the transactivation domain (AD; amino acids 300–655) of ASXL1, newly defined in this study, interacts with the C-terminal AD2 (amino acids 1217–1441) of SRC-1, suggesting that one AD cooperates with the other AD in transcriptional activation by RAR.

NCOA1 (Nuclear receptor coactivator 1) increases the expression of RARA by transcriptional regulation (indirect).
  Evidence (PMID 16606617; Homo sapiens): We also show that ASXL1 associates specifically with SRC-1 and cooperates synergistically in the transcriptional activation. Further data indicated that the transactivation domain (AD; amino acids 300–655) of ASXL1, newly defined in this study, interacts with the C-terminal AD2 (amino acids 1217–1441) of SRC-1, suggesting that one AD cooperates with the other AD in transcriptional activation by RAR.

AKT (protein family: AKT1, AKT2, AKT3) down-regulates RARA by phosphorylation at Ser96 (FVCQDKSsGYHYGVS).
  Evidence (PMID 16417524; Homo sapiens, lung cancer cell): We report that akt, which is constitutively activated in nsclc cells, phosphorylates raralpha and inhibits its transactivation. / mutation of ser96 to alanine abrogated the suppressive effect of akt.

AKT1 (RAC-alpha serine/threonine-protein kinase) down-regulates RARA by phosphorylation at Ser96 (FVCQDKSsGYHYGVS).
  Evidence (PMID 16417524; Homo sapiens, lung cancer cell): We report that akt, which is constitutively activated in nsclc cells, phosphorylates raralpha and inhibits its transactivation. / mutation of ser96 to alanine abrogated the suppressive effect of akt.

PRKACA (cAMP-dependent protein kinase catalytic subunit alpha) down-regulates the activity of RARA by phosphorylation at Ser369 (YVRKRRPsRPHMFPK), Ser219 (NSSEQRVsLDIDLWD).
  Evidence (PMID 20215566; Homo sapiens): Mutagenesis of serine 219 (S219) and S369 at the PKA sites on RARA to either double alanines or double glutamic acids showed that both PKA sites are important for RARA activity.

CDK7 (Cyclin-dependent kinase 7) acts, with unknown effect, on RARA by phosphorylation at Ser77 (EIVPSPPsPPPLPRI).
  Evidence (PMID 11955452; Homo sapiens): Thus, we demonstrate that the cdk7 kinase of tfiih phosphorylates the nuclear receptor, then allowing ligand-dependent control of the activation of the hormone-responsive genes.

TFIIH (complex: ERCC2, ERCC3, GTF2H1, GTF2H2, GTF2H3, GTF2H2C, GTF2H5, GTF2H4, CAK complex) acts, with unknown effect, on RARA by phosphorylation at Ser77 (EIVPSPPsPPPLPRI).
  Evidence (PMID 11955452; Homo sapiens): Thus, we demonstrate that the cdk7 kinase of tfiih phosphorylates the nuclear receptor, then allowing ligand-dependent control of the activation of the hormone-responsive genes.